G alpha (z) signalling events
Signed pathway graph from Reactome. Organism: Homo sapiens.

ATP activates or gives rise to (+) PPi; cAMP
Adenylate cyclase (Mg2+ cofactor) activates or gives rise to (+) cAMP
G-protein alpha (z):GTP activates or gives rise to (+) G-protein alpha (z):GDP
G-protein alpha (z):GTP:Adenylate cyclase is a complex of G-protein alpha (z):GTP, Adenylate cyclase (Mg2+ cofactor)
G-protein alpha (z):GTP:Adenylate cyclase inhibits (-) cAMP
GNAZ activates or gives rise to (+) G-protein alpha (z):GDP

Genes (1): GNAZ